Organism: Bacillus subtilis 168
Source: SubtiWiki

Genes in order:
1. sdaAB (BSU_15850): L-serine deaminase (beta chain)
2. sdaAA (BSU_15860): L-serine deaminase (alpha chain)
3. recG (BSU_15870): ATP-dependent DNA helicase, branch migration translocase

Operon: sdaAB to recG operon
